Signaling by ALK

Organism: Homo sapiens
Source: Reactome R-HSA-201556

Part of: Signaling by Receptor Tyrosine Kinases
Sub-pathways:
- STAT3 nuclear events downstream of ALK signaling
- MDK and PTN in ALK signaling

The anaplastic lymphoma kinase (ALK) is a transmembrane receptor tyrosine kinase that, along with related receptor LTK (leukocyte tyrosine kinase receptor) is a member of the insulin receptor superfamily (Iwahara et al, 1997). ALK was discovered as an oncogene in anaplastic large cell lymphomas (ALCLs), but also plays an oncogenic role in other cancer types, such as non-small-cell lung cancer (NSCLC), inflammatory myofibroblastic tumours (IMT), melanoma, neuroblastoma and glioblastoma. In cancer, the chromosomal region encoding ALK frequently undergoes genomic rearrangements, resulting in the formation of ALK fusion proteins, such as NPM‑ALK (the result of a translocation event, t(2;5)(p23;q35) which is predominant in ALCL) and EML4‑ALK (an inversion event on chromosome 2) (Morris et al, 1994; Couts et al, 2018). These fusion proteins consist of the C‑terminal region of ALK, encompassing the kinase domain and the effector protein binding domain (with loss of the transmembrane domain), while the N‑terminus of the fusion protein contains the dimerization domain of the partner gene. Fusion proteins of ALK are therefore capable of ligand‑independent dimerization, resulting in constitutive ALK signaling (reviewed in Duyster et al, 2001; Chiarle et al, 2008; Della Corte et al, 2018; Hallberg and Palmer, 2013; Hallberg and Palmer, 2016; Janoueix-Larousey et al, 2018; Ducray et al, 2019). Additionally, amplification of ALK and/or point mutations leading to its constitutive activation have been detected in neuroblastoma (reviewed in McDuff et al, 2011).
Many of the functional studies on ALK have been conducted in the context of oncogenic forms of the protein. In contrast, fewer studies have been conducted on the wild type protein under normal physiological conditions, and indeed, ALK was initially classed as an orphan receptor with no identified ligand. Two small heparin-binding growth factors, pleiotrophin (PTN) and midkine (MDK), were initially identified as potential ligands however subsequent studies failed to support this (Stoica et al, 2001; Stoica et al, 2002; Mathivet et al, 2007; Moog-Lutz et al, 2005; Motegi et al, 2004; reviewed in Wellstein et al, 2012; Winkler et al, 2014; Herradon and Perez-Garcia, 2014). More recently, ALKAL1 and ALKAL2 (also known as FAM150A and FAM150B) have been identified as ligands for both ALK and the related LTK receptor, albeit with differing potencies (Zhang et al, 2014; Guan et al, 2015; Reshetnyak et al, 2015; Reshetnyak et al, 2018; Fadeev et al, 2018; Reshetnyak et al, 2021; De Munck et al, 2021; Borenas et al, 2021; reviewed in Hallberg and Palmer, 2016). Whereas LTK receptor is potently activated by both ALKAL1 and ALKAL2, ALK is only weakly stimulated by ALKAL1 (Reshetnyak et al, 2015; Reshetnyak et al, 2018). Ligand binding induces the dimerization of the receptor and transautophosphorylation, resulting in a fully activated receptor that triggers downstream signaling cascades such as RAS, PI3K and IRS1 signaling. ALK may also undergo ligand-independent activation through RPTPB/RPTPZ (Deuel et al, 2013).
ALK is mainly expressed in the developing central and peripheral nervous system and plays a role in differentiation during development (Souttou et al, 2001; Gouzi et al, 2005; Degoutin et al, 2007). In Drosophila and mice, ALK is a thinness gene involved in the resistance to weight gain (Orthofer et al, 2020). Through activation of STAT3 targets, ALK also appears to play a role in response to ethanol (Hamada et al, 2021).
Evidence (PubMed): 29374774, 15226403, 29054983, 12122009, 11607814, 29455642, 9053841, 30061385, 8122112, 26418745, 23889475, 33411331, 25331893, 16317043, 18097461, 15886198, 33641239, 11121404, 31366041, 32442405, 23267434, 34819673, 17904822, 29317532, 24125182, 17274988, 26630010, 24060861, 34646012, 23777859, 22086496, 11278720, 27573755

Steps, following the curated links (steps without a link are placed after those that make their inputs):

(1) MYC/MYCN bind the ALK gene
MYC and MYCN bind to E boxes in the ALK promoter region to drive ALK gene expression as assessed by chromatin immunoprecipitation and reporter gene assays (Hasan et al, 2013). In turn, other studies have identified MYCN as a target of activated ALK in neuroblastoma, suggesting the ALK and MYCN may cooperate in driving progression of this disease (Schonherr et al, 2012; De Brouwer et al, 2010; Montavon et al, 2014; reviewed in Hallberg and Palmer, 2013)
Reaction: ALK gene + MYC,MYCN => MYC/MYCN:ALK gene
Location: nucleoplasm
Where:
  MYC,MYCN = any of MYC, MYCN
  MYC/MYCN:ALK gene = complex of ALK gene, MYC,MYCN
Evidence (PubMed): 24356251, 22286764, 24060861, 20719933, 24947326
Followed by: step 2

(2) ALK gene expression
18-38% percent of neuroblastomas show amplification of the MYCN gene, while the majority of familial and 10% of sporadic neuroblastomas carry activating mutations in the ALK kinase domain (Mosse et al, 2008; reviewed in Aygun, 2018; Roskoski, 2013). Amplifications of the ALK gene have also been reported in this disease (Caren et al, 2008). ALK and MYCN may play cooperative roles in driving progression of neuroblastoma (Zhu et al, 2012; Mosse et al, 2008; reviewed in Roskoski, 2013).
High levels of ALK expression are seen in MYCN amplified neuroblastomas, and inhibition of ALK activity with tyrosine kinase inhibitors in a MYCN-amplified background reduces proliferation, cell migration and tumor growth in xenograft models, suggesting that ALK activity contributes to the oncogenic potential of MYCN-driven neuroblastomas (Hasan et al, 2013; reviewed in Hallberg and Palmer, 2013).
Reaction: ALK gene [nucleoplasm] => ALK [plasma membrane]
Activated by: MYC/MYCN:ALK gene [nucleoplasm] (active unit: MYC,MYCN)
Evidence (PubMed): 24356251, 22439933, 29380702, 18990089, 24060861, 18724359, 23201355

(3) ALK binds ALKAL ligand
Signaling through the ALK receptor is activated by the binding of ALKAL ligand to the receptor extracellular region (Zhang et al, 2014; Guan et al, 2015; Reshetnyak et al, 2015; Reshetnyak et al, 2018; Reshetnyak et al, 2021; De Munck et al, 2021).
There are two human ALKAL proteins, ALKAL1 (also known as FAM150A) and ALKAL2 (also known as FAM150B). ALKAL1 and 2 were initially characterized as ligands for the ALK-related receptor leukocyte tyrosine kinase (LTK), and subsequently shown to bind to ALK as well (Zhang et al, 2014; Guan et al, 2015). Further studies revealed differences in ligand affinity for the two receptors, however, likely mediated by the differences in the extracellular domains of the two receptors. Although LTK is potently activated by both ALKAL1 and 2, robust activation of ALK in physiological contexts is only seen with ALKAL2 (Guan et al, 2015; Reshetnyak et al, 2015).
There is conflicting evidence as to whether ALKAL2 binds ALK as a monomer ((De Munck et al, 2021) or a dimer (Reshetnyak et al, 2018; Reshetnyak et al 2021). In this pathway, ALKAL2 is depicted as binding ALK as a dimer linked by interchain disulphide bond at residue C66 (Reshetnyak et al, 2018; Reshetnyak et al, 2021). Binding of ALKAL2 to the ALK receptor is also facilitated by binding of heparin to ALK (De Munck et al, 2021).
Reaction: ALKAL2:(ALKAL1) [extracellular region] + 2 ALK [plasma membrane] => ALK dimer:ALKAL2:(ALKAL1) [plasma membrane]
Where:
  ALKAL2:(ALKAL1) = any of ALKAL2 dimer, ALKAL1
  ALKAL2 dimer = complex of 2 HC-ALKAL2
  HC-ALKAL2: with L-cystine (cross-link) at 66
  ALK dimer:ALKAL2:(ALKAL1) = complex of ALKAL2:(ALKAL1), 2 ALK
Evidence (PubMed): 26418745, 26630010, 34819673, 25331893, 30061385, 34646012
Followed by: step 4, step 24

(4) ALK autophosphorylation
ALK1 is phosphorylated on tyrosine residues in intracellular domain after ligand binding and dimerization, consistent with other receptor tyrosine kinases (Soutto et al, 2001; Stoica et al, 2002; Perez-Pinera et al, 2007; Lee et al, 2010; reviewed in Roskoski, 2013; Della Corte et al, 2018). ALK1, like other members of the insulin receptor subfamily, has a YXXXXYY motif in the activation loop. Trans-phosphorylation of the three tyrosine residues in the activation (Y1278, Y1282 and Y1283) after ligand binding causes a conformational change that relieves autoinhibition of the kinase (Donella-Deana et al, 2005; Tartari et al, 2007; Lee et al, 2010; reviewed in Roskoski et al, 2013). ALK also contains a number of tyrosine residues in the juxtamembrane domain region, at positions 1078, 1092, 1096, 1131, 1358, 1507 and 1604, among others (Rush et al, 2005; Kuo et al, 2007; Degoutin et al, 2007; reviewed in Roskoski, 2013). Whether phosphorylation of these residues precedes activation loop phosphorylation, as is the case for other RTKs, remains to be investigated. In addition, some sites may be phosphorylated by other cellular kinases after ALK auto-phosphorylation (reviewed in Klug et al, 2018; Roskoski, 2013).
Reaction: ligand-bound ALK dimer [plasma membrane] + 6 ATP [cytosol] => Active ALK dimer [plasma membrane] + 6 ADP [cytosol]
Catalyst: ligand-bound ALK dimer [plasma membrane], protein tyrosine kinase activity (active unit: ALK) (EC 2.7.10.2)
Negative regulators: ALK dimer:ligand:type I ALK binding TKI [plasma membrane] (active unit: type I ALK-binding TKIs)
Where:
  ligand-bound ALK dimer = any of ALK dimer:ALKAL2:(ALKAL1), PTN:ALK dimer, MDK:ALK dimer
  PTN:ALK dimer = complex of PTN, ALK homodimer
  ALK homodimer = complex of 2 ALK
  MDK:ALK dimer = complex of MDK, ALK homodimer
  Active ALK dimer = any of p-7Y ALK dimer:ALKAL2:(ALKAL1), MDK:p-7Y ALK dimer, PTN:p-7Y ALK dimer
  p-7Y ALK dimer:ALKAL2:(ALKAL1) = complex of 2 p-7Y-ALK, ALKAL2:(ALKAL1)
  p-7Y-ALK: with O4'-phospho-L-tyrosine at 1278, O4'-phospho-L-tyrosine at 1282, O4'-phospho-L-tyrosine at 1283, O4'-phospho-L-tyrosine at 1096, O4'-phospho-L-tyrosine at 1359, O4'-phospho-L-tyrosine at 1507, O4'-phospho-L-tyrosine at 1604
  MDK:p-7Y ALK dimer = complex of MDK, p-7Y ALK dimer
  p-7Y ALK dimer = complex of 2 p-7Y-ALK
  PTN:p-7Y ALK dimer = complex of p-7Y ALK dimer, PTN
  ALK dimer:ligand:type I ALK binding TKI = complex of ligand-bound ALK dimer, type I ALK-binding TKIs
  type I ALK-binding TKIs = any of PF2341066, LDK378, AF802, TAE684, AP26113, lorlatinib, NMS-E628, ASP3026, AZD3463
  PF2341066 = crizotinib [Guide to Pharmacology:4903]
  LDK378 = ceritinib [Guide to Pharmacology:7397]
  AF802 = alectinib [Guide to Pharmacology:7739]
  TAE684 = NVP-TAE684 [Guide to Pharmacology:5714]
  AP26113 = brigatinib [Guide to Pharmacology:7741]
  lorlatinib = lorlatinib [Guide to Pharmacology:7476]
  NMS-E628 = entrectinib [Guide to Pharmacology:8290]
  ASP3026 = ASP-3026 [Guide to Pharmacology:7740]
  AZD3463 = AZD3463 [Guide to Pharmacology:7706]
Evidence (PubMed): 17681947, 17274988, 11121404, 12122009, 16878150, 29455642, 20632993, 18070884, 29964125, 23201355, 15938644, 15592455
Follows, from another pathway: ALK:PTN dimerization (in MDK and PTN in ALK signaling); ALK:MDK dimerization (in MDK and PTN in ALK signaling)
Followed by: step 8, step 5, step 21, step 19, step 17, step 11, step 13, step 15
Leads on, in another pathway, to: PTPRZ dephosphorylates ligand-bound ALK dimers (in MDK and PTN in ALK signaling)

(5) Active ALK binds JAK3
Based on studies with NPM-ALK fusion proteins, ALK appears to signal through JAK3 in a manner that depends on JAK3-ALK binding (Zamo et al, 2002; Amin et al, 2003; Lai et al, 2005). When co-expressed in HEK293 cells, JAK3 binds to residues corresponding to 1058 to 1077 of the full length ALK receptor (Zamo et al, 2002). Although JAK3 often signals through recruitment and phosphorylation of STAT3, it is unclear whether STAT3 activation downstream of ALK depends on JAK3 (Zamo et al, 2002; Amin et al, 2003; Marzec et al, 2005; Han et al, 2006 a,b; Lai et al, 2005; Shi et al, 2006; reviewed in Turner and Alexander, 2006; Palmer et al, 2009).
Reaction: Active ALK dimer [plasma membrane] + JAK3 [cytosol] => Active ALK:JAK3 [plasma membrane]
Where:
  Active ALK:JAK3 = complex of Active ALK dimer, JAK3
Evidence (PubMed): 16482213, 16170336, 16871283, 16153455, 16825495, 12934099, 11850821, 19459784, 16939498
Followed by: step 6

(6) Active ALK phosphorylates JAK3
JAK3 is phosphorylated downstream of active ALK signaling (Zamo et al, 2002; Amin et al, 2003; Lai et al, 2005; Han et al, 2006a, b) Signaling through JAK3 and STAT3 contributes to cellular survival downstream of ALK signaling (Lai et al, 2005; Shi et al, 2006; reviewed in Palmer et al, 2009).
Reaction: Active ALK:JAK3 [plasma membrane] + ATP [cytosol] => ADP [cytosol] + Active ALK:p-Y980 JAK3 [plasma membrane]
Catalyst: Active ALK:JAK3 [plasma membrane], protein tyrosine kinase activity (active unit: ALK) (EC 2.7.10.2)
Where:
  Active ALK:p-Y980 JAK3 = complex of Active ALK dimer, p-Y980 JAK3
  p-Y980 JAK3: with O4'-phospho-L-tyrosine at 980
Evidence (PubMed): 16871283, 16153455, 16825495, 12934099, 11850821, 19459784, 16939498
Followed by: step 7

(7) PTPN6 dephosphorylates JAK3
PTPN6, also known as SHP1, dephosphorylates JAK3 downstream of ALK signaling, leading to the inactivation and increased proteolytic degradation of JAK3 (Han et al, 2006 a, b; reviewed in Palmer et al, 2009; Chiarle et al, 2008). PTPN6 gene expression is lost in some cases of anaplastic large cell lymphoma (ALCL) due to changes in promoter methylation, resulting in increased JAK3 activity in these cancers (Khoury et al, 2004; reviewed in Chiarle et al, 2008; Palmer et al, 2009).
Reaction: Active ALK:p-Y980 JAK3 [plasma membrane] + H2O [cytosol] => Pi [cytosol] + Active ALK:JAK3 [plasma membrane]
Catalyst: PTPN6 [cytosol], protein tyrosine phosphatase activity (EC 3.1.3.48)
Evidence (PubMed): 16871283, 16825495, 15317731, 18097461, 19459784

(8) STAT3 is phosphorylated downstream of active ALK
STAT3 is phosphorylated at tyrosine 705 downstream of active ALK and oncogenic ALK fusion proteins and contributes to cellular survival (Zamo et al, 2002; Zhang et al, 2002; Amin et al, 2003; Chiarle et al, 2003; Chiarle et al, 2005; Sattu et al, 2013; reviewed in Turner and Alexander, 2006; Chiarle et al, 2008; Palmer et al, 2009). Whether STAT3 activation downstream of ALK is mediated directly by the receptor itself or depends on JAK3 is controversial (Zhang et al, 2002; Han et al 2006 a,b; Lai et al, 2005; Marzec et al. 2005; Shi et al, 2006; reviewed in Palmer et al, 2009). STAT3 is also phosphorylated at serine 727 in a manner that depends on the PI3K, mTOR and MAPK pathways. The functional significance of S727 phosphorylation is not entirely clear (Gambi et al, 2019). STAT3 supports cell survival by promoting the expression of a number of cell cycle and anti-apoptotic genes (reviewed in Chiarle et al, 2008).
Reaction: Active ALK dimer [plasma membrane] + STAT3 [cytosol] => p-Y705,S727-STAT3(2-770) [cytosol]
Where:
  p-Y705,S727-STAT3(2-770): with O-phospho-L-serine at 727, O4'-phospho-L-tyrosine at 705
Evidence (PubMed): 12424201, 16170336, 23889739, 16871283, 11751994, 16825495, 12934099, 16939498, 16482213, 16153455, 15895073, 30692217, 11850821, 18097461, 19459784
Followed by: step 9

(9) p-Y705,S727-STAT3 dimerizes
Tyrosine phosphorylation at residue 705 is required for STAT3 dimerization, nuclear translocation, and DNA binding while the function of serine 727 phosphorylation remains largely unknown. The mechanism for serine phosphorylation is independent of tyrosine phosphorylation (reviewed in Yu et al, 2014; Guanizo et al, 2018).
Reaction: 2 p-Y705,S727-STAT3(2-770) => p-Y705,S727-STAT3 dimer
Location: cytosol
Where:
  p-Y705,S727-STAT3 dimer = complex of 2 p-Y705,S727-STAT3(2-770)
Evidence (PubMed): 25342631, 29873274
Followed by: step 10

(10) p-Y705, p-S727 STAT3 dimer translocates to the nucleus
After phosphorylation of Y705 (and in some cases, of S727 in an independent event), STAT3 dimerizes and translocates to the nucleus where it binds to its cognate TTCN(2-4)GGAA site in the promoter of target genes. STAT3-mediated gene expression contributes to cellular proliferation, differentiation and survival (reviewed in Yu et al, 2014; Guanizo et al, 2018).
Reaction: p-Y705,S727-STAT3 dimer [cytosol] => p-Y705,S727-STAT3 dimer [nucleoplasm]
Evidence (PubMed): 25342631, 29873274
Leads on, in another pathway, to: p-Y705,S727 STAT3 is acetylated (in STAT3 nuclear events downstream of ALK signaling); p-Y705, S727 STAT3 dimer binds HIF1A gene (in STAT3 nuclear events downstream of ALK signaling); STAT3 dimer binding to CD274 gene (in Regulation of PD-L1(CD274) transcription); p-Y705, S727 STAT3 dimer binds CD274 gene (in STAT3 nuclear events downstream of ALK signaling)

(11) Active ALK recruits PI3K
Activated ALK in the form of NPM-ALK recruits PI3K. Binding of PI3K to ALK is probably mediated by an adaptor protein that has not yet been identified (Bai et al, 2000; Slupianek et al, 2001; reviewed in Chiarle et al, 2008). Consistent with studies with the NPM-ALK fusion protein, recruitment of PI3K to ALK has also been demonstrated downstream of PTN activation, and phosphorylation of AKT is observed after ALK stimulation with MDK (Stoica et al, 2001; Stoica et al, 2002). In contrast, demonstration of PI3K activation downstream of ALKAL1 or 2 binding has not been demonstrated to date.
Reaction: PI3K [cytosol] + Active ALK dimer [plasma membrane] => Active ALK:PI3K [plasma membrane]
Where:
  PI3K = complex of PI3K-catalytic subunit, PI3K-regulatory subunit
  PI3K-catalytic subunit = any of PIK3CA, PIK3CB
  PI3K-regulatory subunit = any of PIK3R1, PIK3R2
  Active ALK:PI3K = complex of PI3K, Active ALK dimer
Evidence (PubMed): 11110708, 11280786, 12122009, 18097461, 11278720
Followed by: step 12

(12) PI3K synthesizes PIP3 downstream of ALK
PI3K phosphorylates PIP2 to PIP3 downstream of activated ALK, leading to activation of the AKT pathway as assessed by S473 phosphorylation (Bai et al, 2000; Slupianek et al, 2001; Slupianek et al, 2004; Chen et al, 2008). AKT signaling contributes to apoptotic escape and cellular proliferation through regulation of proteins such as CDKN1B/p27, CCND2 and BCL2L11/BIM, among others (Gu et al, 2004; Rassidakis et al, 2005; Marzec et al, 2007; reviewed in Chiarle et al, 2008).
Reaction: PIP2 [plasma membrane] + ATP [cytosol] => PIP3 [plasma membrane] + ADP [cytosol]
Catalyst: Active ALK:PI3K [plasma membrane], 1-phosphatidylinositol-4,5-bisphosphate 3-kinase activity (active unit: PI3K-catalytic subunit) (EC 2.7.1.153)
Where:
  PIP2 = 1-phosphatidyl-1D-myo-inositol 4,5-bisphosphate(5-)
  PIP3 = 1-phosphatidyl-1D-myo-inositol 3,4,5-trisphosphate(7-)
Evidence (PubMed): 11110708, 15588951, 14962911, 15374880, 11280786, 17353907, 18097461, 18923524

(13) Active ALK binds SRC
Based on studies with the oncogenic fusion protein NPM-ALK, SRC (and potentially other SRC-family members) binds to activated ALK receptor. Binding depends on tyrosine residue 1358 and ALK kinase activity, identifying pY1358 as the SRC-binding site (Cussac et al, 2004). SRC signaling downstream of ALK contributes to cellular proliferation (Cussac et al, 2004; reviewed in Chiarle et al, 2008; Palmer et al, 2009).
Reaction: Active ALK dimer [plasma membrane] + SRC-1 [cytosol] => Active ALK:SRC [plasma membrane]
Where:
  Active ALK:SRC = complex of Active ALK dimer, SRC-1
Evidence (PubMed): 18097461, 14563642, 19459784
Followed by: step 14

(14) Active ALK phosphorylates SRC
SRC is phosphorylated on tyrosine 419 and tyrosine 216 downstream of activated ALK (Cussac et al, 2004). SRC signaling contributes to cellular proliferation, potentially through GRB2-SOS1 mediated RAS activation, although this has not been explicitly demonstrated (Cussac et al, 2004; reviewed in Chiarle et al, 2008; Palmer et al, 2009).
Reaction: Active ALK:SRC [plasma membrane] + ATP [cytosol] => Active ALK:p-Y419 SRC [plasma membrane] + ADP [cytosol]
Catalyst: Active ALK:SRC [plasma membrane], protein tyrosine kinase activity (active unit: ALK) (EC 2.7.10.2)
Where:
  Active ALK:p-Y419 SRC = complex of Active ALK dimer, p-Y419-SRC(2-536) {O4'-phospho-L-tyrosine at 419}
Evidence (PubMed): 18097461, 14563642, 19459784

(15) Active ALK binds SHC1
SHC1 is recruited to the full-length ALK receptor after activation (Motegi et al, 2004; Degoutin et al, 2007; Kuo et al, 2007). The p46 and p52 isoforms of SHC1 bind to ALK phospho-tyrosine 1507 in a manner that depends on ALK kinase activity (Degoutin et al, 2007). SHC recruitment contributes to activation of MAP kinase signaling and cellular proliferation downstream of ALK signaling, as well as neurite outgrowth and differentiation in PC-12 cells (Souttou et al, 2001; Motegi et al, 2004; Moog-Lutz et al, 2005; Gouzi et al, 2005; Degoutin et al, 2007; reveiwed in Turner and Alexander, 2006; Chiarle et al, 2009).
Reaction: Active ALK dimer [plasma membrane] + SHC1 p46,p52 [cytosol] => Active ALK:SHC1 [plasma membrane]
Where:
  SHC1 p46,p52 = any of SHC1-3, SHC1-2
  Active ALK:SHC1 = complex of Active ALK dimer, SHC1 p46,p52
Evidence (PubMed): 17274988, 16482213, 11121404, 15226403, 16878150, 16317043, 18097461
Followed by: step 16

(16) Active ALK phosphorylates SHC1
SHC1 is phosphorylated downstream of active ALK in a manner that depends on ALK kinase activity (Degoutin et al, 2007). SHC signaling downstream of the ALK receptor contributes to MAP kinase signaling and cellular proliferation and differentiation (Degoutin et al, 2007; Motegi et al, 2004; reviewed in Turner and Alexander, 2006; Chiarle et al, 2008; Roskoski, 2013). The exact sites of SHC1 phosphorylation in the context of ALK signaling have not been explicitly demonstrated, but are presumed to be the canonical tyrosine phosphorylation sites of active SHC1 (reviewed in Ravichandran, 2001).
Reaction: Active ALK:SHC1 [plasma membrane] + 3 ATP [cytosol] => 3 ADP [cytosol] + Active ALK:p-3Y SHC1 [plasma membrane]
Catalyst: Active ALK:SHC1 [plasma membrane], protein tyrosine kinase activity (active unit: ALK) (EC 2.7.10.2)
Where:
  Active ALK:p-3Y SHC1 = complex of Active ALK dimer, p-SHC1 p46,p52
  p-SHC1 p46,p52 = any of p-Y194,Y195,Y272-SHC1-3, p-Y239,Y240,Y317-SHC1-2
  p-Y194,Y195,Y272-SHC1-3: with O4'-phospho-L-tyrosine at 194, O4'-phospho-L-tyrosine at 195, O4'-phospho-L-tyrosine at 272
  p-Y239,Y240,Y317-SHC1-2: with O4'-phospho-L-tyrosine at 239, O4'-phospho-L-tyrosine at 240, O4'-phospho-L-tyrosine at 317
Evidence (PubMed): 17274988, 16482213, 11607835, 15226403, 18097461, 23201355

(17) Active ALK dimer binds IRS1
Phosphorylated tyrosine 1096 is the docking site for IRS1 on the active full length- ALK receptor. IRS-mediated signaling simulates the MAP kinase and PI3K pathways and contributes to cellular proliferation in a manner that depends on ALK kinase activity (Motegi et al, 2004; Kuo et al, 2007; reviewed in Turner and Alexander, 2006; Roskoski, 2013; Della Corte et al, 2018).
Reaction: Active ALK dimer [plasma membrane] + IRS1(1-1242) [cytosol] => Active ALK:IRS1 [plasma membrane]
Where:
  Active ALK:IRS1 = complex of Active ALK dimer, IRS1(1-1242)
Evidence (PubMed): 16482213, 15226403, 16878150, 29455642, 23201355
Followed by: step 18

(18) Active ALK phosphorylates IRS1
IRS1 is phosphorylated downstream of active ALK in a manner that is dependent on ALK kinase activity. Based on studies in NPM-ALK fusions, ALK likely phosphorylates IRS1 on one or more tyrosine residues, but the target amino acid(s) have not been identified directly in the context of the full-length ALK receptor (Fujimoto et al 1996; Stoica et al, 2001; Motegi et al, 2004; reviewed in Roskoski, 2013; Delle Corte et al, 2018). ALK-dependent IRS1 phosphorylation activates the MAP kinase signaling pathway and promotes cellular proliferation, but direct binding of a RAS GEF such as GRB2:SOS1 has not been shown (reviewed in Turner and Alexander, 2006; Chiarle et al, 2008; Roskoski, 2013).
Reaction: Active ALK:IRS1 [plasma membrane] + ATP [cytosol] => ADP [cytosol] + Active ALK:pY-IRS1 [plasma membrane]
Catalyst: Active ALK:IRS1 [plasma membrane], protein tyrosine kinase activity (active unit: ALK) (EC 2.7.10.2)
Where:
  Active ALK:pY-IRS1 = complex of Active ALK dimer, p-Y-IRS1
  p-Y-IRS1: with O4'-phospho-L-tyrosine
Evidence (PubMed): 16482213, 15226403, 29455642, 18097461, 11278720, 8633037, 23201355

(19) Active ALK binds PLCG1
Based on studies with the oncogenic NPM-ALK fusion, ALK is predicted to signal through the PLC gamma signaling pathway. PLCG1 binds to phosphorylated tyrosine 1604 on the activated receptor. PLCG1 signaling contributes to mitogenesis and cellular proliferation downstream of ALK signaling (Bai et al, 1998; reviewed in Turner and Alexander, 2006; Chiarle et al, 2008).
Reaction: Active ALK dimer + PIP3 + PLCG1 => Active ALK:PLCG1
Location: plasma membrane
Where:
  Active ALK:PLCG1 = complex of Active ALK dimer, PIP3, PLCG1
Evidence (PubMed): 16482213, 9819383, 18097461
Followed by: step 20

(20) Active ALK phosphorylates PLCG1
Based on studies with the NPM-ALK fusion, ALK is predicted to phosphorylate PLCG downstream of dimerization and autophosphorylation. PLCG signaling contributes to cellular proliferation downstream of ALK, and mutation of the ALK PLCG binding site eliminates the growth-factor independent transformation of Ba/F3 cells (Bai et al, 1998; reviewed in Chiarle et al, 2008; Palmer et al, 2009).
Reaction: 4 ATP [cytosol] + Active ALK:PLCG1 [plasma membrane] => 4 ADP [cytosol] + Active ALK:p-4Y PLCG1 [plasma membrane]
Catalyst: Active ALK:PLCG1 [plasma membrane], protein tyrosine kinase activity (active unit: ALK) (EC 2.7.10.2)
Where:
  Active ALK:p-4Y PLCG1 = complex of Active ALK dimer, PIP3, p-PLCG1
  p-PLCG1: with O4'-phospho-L-tyrosine at 472, O4'-phospho-L-tyrosine at 771, O4'-phospho-L-tyrosine at 783, O4'-phospho-L-tyrosine at 1253
Evidence (PubMed): 9819383, 18097461, 19459784

(21) Active ALK binds FRS2
The adaptor protein FRS2 binds activated ALK as assessed with studies using full-length wild-type ALK as well as the NPM1-ALK fusion (Degoutin et al, 2007; Chikamori et al, 2007). Recruitment and activation of FRS2 does not depend on the juxtamembrane domain or any of the identified phosphotyrosine binding (PTB) NXXpY sites of ALK, and the binding site remains to be determined (Chikamori et al, 2007; Degoutin et al, 2007).
Reaction: Active ALK dimer [plasma membrane] + Frs2 [cytosol] => Active ALK:FRS2 [plasma membrane]
Where:
  Active ALK:FRS2 = complex of Active ALK dimer, Frs2
Evidence (PubMed): 17274988, 17086210
Followed by: step 22

(22) Active ALK phosphorylates FRS2
FRS2 is phosphorylated downstream of ALK in a manner that depends on ALK kinase activity (Degoutin et al, 2007).
Reaction: Active ALK:FRS2 [plasma membrane] + 6 ATP [cytosol] => 6 ADP [cytosol] + Active ALK:p-6Y FRS2 [plasma membrane]
Catalyst: Active ALK:FRS2 [plasma membrane], protein tyrosine kinase activity (active unit: ALK) (EC 2.7.10.2)
Where:
  Active ALK:p-6Y FRS2 = complex of Active ALK dimer, p-6Y-FRS2(1-508)
  p-6Y-FRS2(1-508): with O4'-phospho-L-tyrosine at 436, O4'-phospho-L-tyrosine at 196, O4'-phospho-L-tyrosine at 306, O4'-phospho-L-tyrosine at 349, O4'-phospho-L-tyrosine at 392, O4'-phospho-L-tyrosine at 471
Evidence (PubMed): 17274988

(23) ALK-stimulated MYCN gene expression
MYCN gene expression is stimulated downstream of wild-type and activated ALK signaling in neuronal and neuroblastoma cell lines as well as in murine neuroblastoma models (Schonherr et al, 2012; Montavon et al, 2014). MYCN and ALK are both located on chromosome 2, which is subject to amplifications in neuroblastoma, and ALK and MYCN are both implicated as contributing to neuroblastoma progression (Mosse et al, 2008; Caren et al, 2008; Hasan et al, 2012; De Brouwer et al, 2010; Montavon et al, 2012; Zhu et al, 2012). Abrogation of ALK activity with protein tyrosine kinase inhibitors or with anti-siRNA against ALK decreases MYCN transcript and protein levels, but the direct mechanisms for ALK-dependent MYCN gene expression have not been identified (Schonherr et al, 2012; Hallberg and Palmer, 2013; Roskoski, 2013).
Reaction: MYCN gene => MYCN
Location: nucleoplasm
Activated by: Active ALK dimer [plasma membrane]
Evidence (PubMed): 24356251, 22439933, 22286764, 18990089, 24060861, 18724359, 20719933, 24947326, 23201355

(24) Liganded-ALK dimer binds type I ALK-binding TKIs
ALK can be bound and inhibited by type I tyrosine kinase inhibitors. Type I inhibitors bind in the ATP-binding site of the active conformation and prevent activation of the kinase (reviewed in Klug et al 2018; Roskoski, 2013). Crizotinib was one the first ALK inhibitors to be approved for use in ALK+ cancers (reviewed in Rodig et al, 2010; Ou et al, 2011; Gambacorti et al, 2011). Accumulation of secondary mutations leads to acquired crizotinib resistance and has prompted the development of second-and third generation inhibitors such as ceritinib, alectinib, brigatinib and lorlatinib, among others (Ou et al, 2014; Ou et al, 2016; Shaw et al, 2015; Ceccon et al, 2013; Ceccon et al, 2015; Zhang et al, 2016; Shaw et al, 2014; Recondo et al, 2020; Galkin et al, 2006; reviewed in Della Corte et al, 2018). Resistance to ALK inhibitors has also been reported in the context of bypass tracks including activation of pim1 in neuroblastoma, IL10R-STAT3 in ALCL and EGFR in NSCLC (Trigg et al, 2019, Prokoph et al, 2020, Lin et al, 2017).
Reaction: ligand-bound ALK dimer [plasma membrane] + type I ALK-binding TKIs [cytosol] => ALK dimer:ligand:type I ALK binding TKI [plasma membrane]
Evidence (PubMed): 26708155, 22162641, 21345110, 29455642, 31780656, 28122866, 23239810, 25421750, 26464158, 17185414, 27780853, 31585938, 24736079, 32573700, 24670165, 29964125, 21154129, 23201355
Follows, from another pathway: ALK binds ligand pleiotrophin (PTN) (in MDK and PTN in ALK signaling); ALK binds ligand midkine (MDK) (in MDK and PTN in ALK signaling)

Participating genes (sub-pathways included) (30): ALK, ALKAL1, ALKAL2, CD274, DNMT1, EP300, FRS2, HDAC1, HDAC2, HDAC3, HIF1A, IL2RG, IRS1, JAK3, MDK, MYC, MYCN, PIK3CA, PIK3CB, PIK3R1, PIK3R2, PLCG1, PRDM1, PTN, PTPN6, PTPRZ1, SHC1, SIN3A, SRC, STAT3